Pathway figure: Promising Effects of Astaxanthin on Lung Diseases
Paper: The Promising Effects of Astaxanthin on Lung Diseases. Junrui Cheng, et al. Adv Nutr. 2021 May;12(3):850-864. PMC8166543, F3

Caption: The suggested pathways of ASX blocking the MAPK signaling pathway. ASX suppresses the phosphorylation of ERK1/2, JNK, and p38 MAPK pathways. JNK dephosphorylation results in decreased Bcl2 expression. Dephosphorylated p38 MAPK leads to a decrease in p53 and BAX concentrations as well as XPC concentrations, which enhances sensitivity to erlotinib treatment for NSCLC. Altogether, ASX regulates cell proliferation, division, differentiation, cell cycle arrest, apoptosis, and inflammation via inhibition of the MAPK signaling pathway. Eventually, ASX can inhibit lung fibrosis, chronic lung inflammation, ALI, and NSCLC. ALI, acute lung injury; ASX, astaxanthin; BAX, Bcl-2–associated X; ERK, extracellular signal-regulated kinase; JNK, Jun amino-terminal kinase; MAPK, mitogen-activated protein kinase; MAPKK, MAPK kinase; MEK, meiotic chromosome axis–associated kinase; MKK, mitogen-activated protein kinase kinase; NSCLC, non–small cell lung cancer; XPC, xeroderma pigmentosum complementation group C.
